Pathway: thiamine diphosphate biosynthesis
Organism: Afipia carboxidovorans (strain ATCC 49405 / DSM 1227 / KCTC 32145 / OM5) (Oligotropha carboxidovorans)

Class: Cofactor biosynthesis

Member: Phosphomethylpyrimidine synthase, gene thiC (OCAR_7033), UniProt B6JI86, EC 4.1.99.17
  5-amino-1-(5-phospho-beta-D-ribosyl)imidazole + S-adenosyl-L-methionine = 4-amino-2-methyl-5-(phosphooxymethyl)pyrimidine + CO + 5'-deoxyadenosine + formate + L-methionine + 3 H(+) [RHEA:24840]
  Cofactors: [4Fe-4S] cluster
  Function: Catalyzes the synthesis of the hydroxymethylpyrimidine phosphate (HMP-P) moiety of thiamine from aminoimidazole ribotide (AIR) in a radical S-adenosyl-L-methionine (SAM)-dependent reaction.
  Evidence for the pathway: by sequence model
